Myometrial relaxation and contraction pathways
Organism: Rattus norvegicus. WikiPathways WP140.
This pathway was inferred from Homo sapiens pathway WP289 (r89548)] with a 95.0% conversion rate.
Classified as: signaling pathway; smooth muscle cell

This pathway illustrates signaling networks implicated in uterine muscle contraction at labor and quiescence throughout gestation (pregnancy). The muscle of the uterus, responsible for contractile activity is the myometrium. Genes in this pathway are either transcribed in myometrial muscle cells or act upon the myometrium to regulate contraction. The left half of this pathway illustrates pathways of myometrial relaxation that are active throughout normal gestation. These signaling events act to suppress coordinated contractions to prevent the early onset of labor at term, largely via activation of the adenylyl-cyclase thrhough G-protein coupled receptors. On the right side of this pathway are signaling componets involved in the activation of uterine contractions at labor, in particular, activation of calcium mobilization via Oxytocin mediated binding to the Oxytocin G-protein coupled receptor. Additional genes implicated in this pathway, based on microarray expression profiling of gestation, term and postpartum of term mice are also included (e.g., Guca2b, Rdc1, Edg2) have also been included. For a detailed description of this pathway see: http://genomebiology.com/2005/6/2/R12.

How the pathway is wired:
- (Guca2a, Guca2b) leads to GUCY2E
- GUCY2E leads to Cyclic GMP
- Cyclic GMP leads to Myometrial Relaxation (dashed line)
- Adm leads to (Gpr182 (Ackr5), Ackr3)
- Rln1 leads to (Rxfp1, Rxfp2)
- (Rxfp1, Rxfp2) leads to IGFBP (dashed line)
- IGFBP leads to Cell Growth (dashed line)
- Calca leads to Crcp
- Crh leads to Crhr1
- Crhr1 leads to GNAS
- GNAS leads to Gbg
- GNAS leads to Adenylyl Cyclases
- Adenylyl Cyclases leads to Cyclic AMP
- Cyclic AMP leads to GUCY2E (with Crhr1; dashed line)
- Cyclic AMP leads to Gucy1a3 (Gucy1a1) (dashed line)
- Cyclic AMP leads to Myometrial Relaxation (dashed line)
- Cyclic AMP leads to Prkar2b:Prkacb:Prkar2a:Prkar1a:Prkar1b:PRKACA complex
- Gucy1a3 (Gucy1a1) leads to Cyclic GMP
- Prkar2b:Prkacb:Prkar2a:Prkar1a:Prkar1b:PRKACA complex inhibits Mylk2
- Prkar2b:Prkacb:Prkar2a:Prkar1a:Prkar1b:PRKACA complex leads to (Atf4, Atf6b, Atf1, Atf5, Atf3, Creb3, Atf2, Creb1)
- Mylk2 leads to Mylk2
- Mylk2 + ATP leads to (Myl4, Myl2) + ADP
- Corin leads to GUCY2E
- Oxt leads to Oxtr
- Oxtr leads to Gnaq + Gbg (with Lpar1; inhibited by (Grk4, Arrb2, Grk5, Grk6, Arrb1))
- Gnaq leads to Phospholipase-C
- Phospholipase-C leads to IP3 (with Pip2)
- IP3 leads to (Itpr3, Itpr1, AABR07062512.1)
- (Itpr3, Itpr1, AABR07062512.1) leads to Calcium Mobilization (dashed line)
- Calcium Mobilization leads to PKC
- Calcium Mobilization leads to (CALM3, CALM2, AABR07013776.1)
- PKC inhibits (Cnn1, Cnn2)
- PKC leads to MAPK (dashed line)
- MAPK leads to Cald1
- (CALM3, CALM2, AABR07013776.1) leads to Camk2
- (CALM3, CALM2, AABR07013776.1) leads to Mylk2 (inhibited by Camk2)
- LPA leads to Lpar1
- Lpar1 inhibits Cyclic AMP (dashed line)
- Ca2+ leads to Calcium Influx (promoted by Cacnb3)
- Calcium Influx leads to PKC
- Ca2+ leads to Calcium Influx (promoted by Slc8a1)
- (Ramp1, Ramp2, Crcp, Ramp3) leads to GNAS
- Rxfp2 leads to GNAS
- Ackr3 leads to GNAS
- Na+ leads to Na+ (promoted by Slc8a1)
- RGS inhibits Gnaq
- (Grk5, Grk4, Arrb2, Grk6, Arrb1) inhibits GNAS
- Dgkz inhibits DAG (http://www.ncbi.nlm.nih.gov/LocusLink/LocRpt.cgi?l=8525)
- DAG leads to PKC
- Pip2 leads to DAG
- PKC inhibitor 1 inhibits PKC
- (Ryr1, Atp2a3, Ryr2, Gsto1, Ryr3, Atp2a2) leads to Calcium Mobilization (dashed line)
- Pge2 leads to (Pde4d, Pde4b) (dashed line)
- (Pde4d, Pde4b) inhibits Cyclic AMP
- (Nos1, Nos3) leads to NO
- NO leads to Myometrial Relaxation (dashed line)
- Pkib:Pkig:Pkia complex inhibits Prkar2b:Prkacb:Prkar2a:Prkar1a:Prkar1b:PRKACA complex
- Myl4 + ATP leads to Myometrial Contraction + ADP (inhibited by Cald1, (Cnn1, Cnn2); with (ACTA2, LOC100361457 (Actg1), Actb, Actc1, Acta1))
- Fos:Jun complex -> (Oxtr, Gja1) (transcription/translation) (with Il6:Il1b:Maff complex, Sp1:Ets2:Nfkb1 complex, Gabpb1l:Gabpa complex)
- (Oxtr, Gja1) leads to Myometrial Contraction (dashed line)

Also drawn, without a connecting line: Camk2g:Camk2d:Camk2b:Camk2a complex; Prkcz:Prkcg:Prkce:Prkch:Prkcb:Prkcq:Prkca:Prkd1:Prkcd complex; Ywhab:Ywhah:YWHAZ:Ywhae:Sfn:Ywhag:Ywhaq complex; Plcg2:Plcd1:Plcg1:Plcb3 complex; Rgs1; Rgs10; Rgs2; RGS11; Rgs3; Rgs14; Rgs4; Rgs16; Rgs5; Rgs17; Rgs6; Rgs18; Rgs7; Rgs19; Rgs9; Rgs20; Gnb1; Gngt1; Gng7; Igfbp1; Adcy1; Adcy6; Gnb2; Gng2; Gng8; Igfbp2; Adcy2; Adcy7; Gnb3; Gng3; Gng11; Igfbp3; Adcy3; Adcy8; Gnb4; Gng4; Gng12; Igfbp4; Adcy4; Adcy9; Gnb5; Gng5 (Gng5-ps5); Gng13; Igfbp5; Adcy5; Igfbp6

Members (156): Ramp1, Igfbp6, Gng13, Rgs11, Prkcz, Adcy5, Ryr1, Atp2a3, Atf4, Gucy2e, Prkar2b, Prkcg, Adcy2, Prkce, Igfbp5, Grk4, Gnb3, Gng3, Pkib, Fos, Grk5, Oxtr, Mylk2, Gng12, Rgs2, Gng2, Rgs6, Jun, Adcy3, Gng7, Prkacb, Atf6b, Acta2, Ramp2, Ackr5, Calca, Adcy8, Adcy1, Arrb2, Atf1, Nos1, Rgs17, Prkch, Ryr2, Rgs18, Ywhab, Il6, Grk6, Crcp, Rxfp1, Cnn1, Ywhah, Camk2g, Rgs7, Myl4, Rgs1, Prkcb, Lpar1, Ramp3, Camk2d, Prkcq, Nos3, Cald1, Gsto1, Crh, Prkca, Ywhaz, Cnn2, Prkar2a, Gnb2, Gng11, Igfbp4, Ryr3, Rgs10, Dgkz, Rgs5, Atp2a2, Igfbp2, Rgs20, Gnaq, Gnb5, Ywhae, Oxt, Prkar1a, Rgs9, Sfn, Adcy7, Atf5, Plcg2, Il1b, Gng5-ps5, Adm, Rgs16, Itpr3, Prkd1, Actg1, Gng8, Rxfp2, Gnb4, Prkar1b, Rgs19, Actb, Corin, Gabpb1l, Prkcd, Sp1, Gabpa, Adcy6, Guca2a, Itpr1, Camk2b, Crhr1, Rln1, Pde4d, Ets2, Atf3, Adcy4, Plcd1, Rgs4, Rgs14, Slc8a1, Guca2b, Arrb1, Gja1, Ywhag, Cacnb3, Ackr3, Igfbp1, Pkig, Pde4b, Gngt1, Pkia, Ywhaq, Creb3, Actc1, Igfbp3, Plcg1, Gnas, Maff, Prkaca, Calm3, Atf2, Gng4, Calm2, Adcy9, AABR07013776.1, Acta1, Gnb1, Myl2, Rgs3, AABR07062512.1, Plcb3, Camk2a, Nfkb1, Creb1, Gucy1a1

Compounds: ATP (CAS 1927-31-7), Cyclic AMP (HMDB0000058), ADP (CAS 58-64-0), Cyclic GMP (HMDB0001314)

Diagram labels: Regulators of G-protein signaling (RGS); Activation via CRH and cAMP; PKC; PKC inhibitor 1; Mg2+; Transcription Factors; Phospholipase-C; Camk2; Gbg; IGFBP; Adenylyl Cyclases; Pi +; Predicted Cxn43; Nucleus; AP-1 complex; Transcriptional Regulation; Ets complex; Predicted OT-R
Notes on components:
- Adcy5: There is no SwissProt entry for a full-length sequence in mouse. This EST is from the Affymetrix Murine6500 chip.
- GUCY2E: PMID: 11854458
- Adcy2: There is no SwissProt entry for a full-length sequence in mouse. This EST is from the Affymetrix Murine6500 chip.
- Prkce: This EST is listed on the Affymetrix Murine6500 chip. The SwissProt entry name is KPCE MOUSE.
- Fos: PMID: 10218980 PMID: 7628395 [
- Jun: PMID: 10218980
- Calca: CRF HUMAN PMID: 11854458
- Nos1: PMID: 11854458
- Rxfp1: PMID: 11809971
- Nos3: PMID: 11854458
- Crh: CRF HUMAN PMID: 11854458
- YWHAZ: PMID: 9861170 PMID: 1317796
- Oxtr: Sladek SM, Westerhausen-Larson A, Roberts JM. PMID: 10377025
- Rxfp2: PMID: 11809971 LGR8 MOUSE
- Adcy4: There is no SwissProt entry for a full-length sequence in mouse. This EST is from the Affymetrix Murine6500 chip.
- Ackr3: PMID: 10614663
- Igfbp3: Relaxin is a member of the Insulin Growth Factor family of proteins. IGFBP-3 binds IGFII preferentially. (SwissProt).
- Maff: OMIM: Inoue et al. (1994) demonstrated that the US-2 element in the promoter of the human oxytocin receptor gene (OXTR; 167055) binds specifically nuclear proteins from human myometrium at parturition. Using the US-2 element in a yeast 1-hybrid system to screen a human myometrium cDNA library, Kimura et al. (1999) isolated a full-length cDNA encoding the homolog of chicken MafF. Human MAFF encodes a deduced 164-amino acid protein with a predicted molecular mass of 17.8 kD. Like other small MAF proteins (e.g., MAFG, 602020), it contains an extended leucine zipper structure and lacks an N-terminal transactivating domain. Northern blot analysis showed a strong 2.6-kb signal in mRNA from term myometrium and from kidney, but not from nonpregnant myometrium. The MAFF protein is also preferentially expressed in term myometrium. The authors concluded that MAFF plays a role in OXTR gene upregulation at term.
- Gucy1a3 (Gucy1a1): PMID: 11854458
References:
- Aggelidou E et al. (2002) Up-regulation of nitric oxide synthase and modulation of the guanylate cyclase activity by corticotropin-releasing hormone but not urocortin II or urocortin III in cultured human pregnant myometrial cells. Proc Natl Acad Sci U S A. PMID 11854458
- Méhats C et al. (2001) Is up-regulation of phosphodiesterase 4 activity by PGE2 involved in the desensitization of beta-mimetics in late pregnancy human myometrium? J Clin Endocrinol Metab. PMID 11701706
- Salomonis N et al. (2005) Identifying genetic networks underlying myometrial transition to labor. Genome Biol. PMID 15693941